2-oxoglutarate decarboxylase, thiamine-requiring (2-oxoglutarate dehydrogenase E1 component, sucA, UniProt P0AFG3)

Organism: Escherichia coli K-12
EC: 1.2.4.2
Copies in the complex: 12

Reactions catalysed
a [2-oxoglutarate dehydrogenase E2 protein] N6-lipoyl-L-lysine + Oxoglutaric acid + Hydrogen Ion => a [2-oxoglutarate dehydrogenase E2 protein] N6-S-succinyldihydrolipoyl-L-lysine + Carbon dioxide

Function
Involved in oxoglutarate dehydrogenase (succinyl-transferring) activity. The 2-oxoglutarate dehydrogenase complex catalyzes the overall conversion of 2-oxoglutarate to succinyl-CoA and CO(2). It contains multiple copies of three enzymatic components:2- oxoglutarate dehydrogenase (E1), dihydrolipoamide succinyltransferase (E2) and lipoamide dehydrogenase (E3).